Complex: HDAC6-TRIM21 complex
Species: Homo sapiens
Database: CORUM
Description: Histone deacetylase 6 is a multifunctional lysine deacetylase that emerged as a central facilitator of response to stress and may play an important role in cancer cell proliferation. HDAC6-interacting proteins in LNCaP metastatic prostate cancer cells were found to be involved in several cellular processes (PMID: 26643866).
Functions: ubiquitin protein ligase binding; histone deacetylase binding
Drugs: The histone deacetylase 6-inhibitor tubacin has been shown to slow the growth of metastatic prostate cancer cells and sensitize cancer cells to chemotherapeutic agents (PMID: 26643866).
Cell line: human LNCaP cells
Purification: mass spectrometry studies of complexes; western blot
Reference: PMID 26643866

Subunits (2):
- TRIM21 (tripartite motif containing 21): E3 ubiquitin-protein ligase TRIM21
- HDAC6 (histone deacetylase 6): Histone deacetylase 6
